L-arabinose degradation via L-ribulose in Citrobacter koseri (strain ATCC BAA-895 / CDC 4225-83 / SGSC4696)

Class: Carbohydrate degradation

Sub-pathway: D-xylulose 5-phosphate from L-arabinose (bacterial route)
Step 1 of 3: L-arabinose isomerase, gene araA (CKO_03320), UniProt A8ALP0, EC 5.3.1.4
  beta-L-arabinopyranose = L-ribulose [RHEA:14821]
  Cofactors: Mn(2+)
  Function: Catalyzes the conversion of L-arabinose to L-ribulose.
  Evidence for the pathway: by sequence model
Step 2 of 3: Ribulokinase, gene araB (CKO_03319), UniProt A8ALN9, EC 2.7.1.16
  D-ribulose + ATP = D-ribulose 5-phosphate + ADP + H(+) [RHEA:17601]
  L-ribulose + ATP = L-ribulose 5-phosphate + ADP + H(+) [RHEA:22072]
  Evidence for the pathway: by sequence model
